tofacitinib
Mus musculus, Comparative Toxicogenomics Database, MeSH C479163

Tofacitinib results in decreased expression of protein:
- Ctsk, Tnfsf11 (PMID 21937456)

Tofacitinib results in decreased phosphorylation of protein:
- Stat5b (PMID 29200404)

Interactions in context:
- tofacitinib inhibits the reaction [[IL6 protein co-treated with TGFB1 protein] results in increased expression of AHR mRNA] (PMID 21383241)
- tofacitinib inhibits the reaction [IL2 protein results in increased phosphorylation of AKT1 protein] (PMID 21383241)
- tofacitinib inhibits the reaction [IFNG protein results in increased expression of CXCL10 mRNA] (PMID 24213371)
- tofacitinib inhibits the reaction [IFNG protein results in increased expression of CXCL9 mRNA] (PMID 24213371)
- tofacitinib inhibits the reaction [IFNG protein results in increased phosphorylation of STAT1 protein] (PMID 21383241)
- tofacitinib inhibits the reaction [Lipopolysaccharides results in increased expression of and results in increased secretion of IFNG protein] (PMID 21383241)
- tofacitinib inhibits the reaction [IL6 protein results in increased expression of IL10 mRNA] (PMID 24285838)
- tofacitinib inhibits the reaction [Lipopolysaccharides results in increased expression of and results in increased secretion of IL10 protein] (PMID 21383241)
- tofacitinib inhibits the reaction [IL1B protein results in increased expression of IL6 mRNA] (PMID 21937456)
- tofacitinib inhibits the reaction [IL1B protein results in increased expression of IL6 protein] (PMID 21937456)
- tofacitinib inhibits the reaction [IL1B protein results in increased phosphorylation of STAT3 protein] (PMID 21937456)
- tofacitinib inhibits the reaction [Lipopolysaccharides results in increased expression of and results in increased secretion of IL1B protein] (PMID 21383241)
- tofacitinib inhibits the reaction [IL2 protein results in increased phosphorylation of STAT5A protein] (PMID 21155605)
- tofacitinib inhibits the reaction [IL2 protein results in increased phosphorylation of STAT5B protein] (PMID 21155605)
- tofacitinib inhibits the reaction [IL21 protein results in increased phosphorylation of STAT1 protein] (PMID 21383241)
- tofacitinib inhibits the reaction [IL21 protein results in increased phosphorylation of STAT3 protein] (PMID 21383241)
- tofacitinib inhibits the reaction [IL23A protein results in increased phosphorylation of STAT3 protein] (PMID 21937456)
- tofacitinib inhibits the reaction [[IL6 protein co-treated with IL23A protein] results in increased expression of IL23R mRNA] (PMID 21383241)
- tofacitinib inhibits the reaction [[IL6 protein co-treated with IL23A protein] results in increased expression of RORC mRNA] (PMID 21383241)
- tofacitinib inhibits the reaction [[IL6 protein co-treated with TGFB1 protein] results in increased expression of RORC mRNA] (PMID 21383241)
- tofacitinib inhibits the reaction [IL6 protein results in increased expression of IL6 mRNA] (PMID 21937456, 21937456)
- tofacitinib inhibits the reaction [IL6 protein results in increased expression of TNFSF11 mRNA] (PMID 21937456)
- tofacitinib inhibits the reaction [IL6 protein results in increased phosphorylation of STAT1 protein] (PMID 21383241)
- tofacitinib inhibits the reaction [IL6 protein results in increased phosphorylation of STAT3 protein] (PMID 21383241, 24285838)
- tofacitinib inhibits the reaction [Lipopolysaccharides results in increased expression of and results in increased secretion of IL6 protein] (PMID 21383241)
- tofacitinib inhibits the reaction [OSM protein results in increased expression of IL6 mRNA] (PMID 21937456)
- tofacitinib inhibits the reaction [TNF protein results in increased expression of IL6 mRNA] (PMID 21937456)
- tofacitinib inhibits the reaction [TNF protein results in increased expression of IL6 protein] (PMID 21937456)
- tofacitinib promotes the reaction [IL6 protein results in increased expression of MMP9 mRNA] (PMID 24285838)
- tofacitinib inhibits the reaction [OSM protein results in increased expression of TNFSF11 mRNA] (PMID 21937456)
- tofacitinib inhibits the reaction [Lipopolysaccharides results in increased expression of and results in increased secretion of TNF protein] (PMID 21383241)
- tofacitinib inhibits the reaction [TNF protein results in increased expression of TNFSF11 mRNA] (PMID 21937456)

Effects on cell and tissue processes:
- tofacitinib affects adaptive immune response, in Serum (PMID 27429362)
- tofacitinib results in decreased apoptotic process, in Keratinocytes (PMID 24213371)
- tofacitinib results in decreased CD8-positive, alpha-beta T cell activation, in CD8-Positive T-Lymphocytes (PMID 24213371)
- tofacitinib results in decreased cytokine production involved in inflammatory response, in Serum (PMID 27429362)
- tofacitinib affects innate immune response, in Serum (PMID 27429362)
- tofacitinib inhibits the reaction [Lipopolysaccharides results in increased innate immune response], in Plasma (PMID 21383241)
- tofacitinib results in decreased keratinocyte activation, in Keratinocytes (PMID 24213371)
- tofacitinib results in increased negative regulation of cell population proliferation, in T-Lymphocytes, Cells, Cultured (PMID 29200404)
- tofacitinib affects neutrophil degranulation, in Neutrophils (PMID 27429362)
- tofacitinib inhibits the reaction [OSM protein results in increased osteoclast development], in Bone Marrow, Stem Cells (PMID 21937456)
- tofacitinib results in decreased T-helper 17 cell differentiation, in CD4-Positive T-Lymphocytes (PMID 21383241)
- tofacitinib results in decreased T-helper 17 cell extravasation, in Th17 Cells (PMID 21937456)
- tofacitinib results in decreased T-helper 1 cell differentiation, in CD4-Positive T-Lymphocytes (PMID 21383241)
- tofacitinib results in decreased T-helper 2 cell differentiation, in CD4-Positive T-Lymphocytes (PMID 21383241)
